Pathway figure: RTK/RAS/PI(3)K signaling pathway
Paper: Simulated Annealing Based Algorithm for Identifying Mutated Driver Pathways in Cancer. Hai-Tao Li, et al. Biomed Res Int. 2014;2014:375980. PMC4058194, F8
Text mining of the figure suggests these Homo sapiens genes: EGFR, GRIA2, PTEN

Caption: The genes sets (PTEN, EGFR, PIK3R1, and PIK3CA) are involved in the RTK/RAS/PI(3)K signaling pathway, which is reported in TCGA [].
